Relations of Homo sapiens ECT2L in Comparative Toxicogenomics Database, through Pathway Commons

ECT2L is affected by Aflatoxin B2 alpha [PMID 30157460]; bis(2-ethylhexyl) phthalate [PMID 31163220]; bisphenol A [PMID 31601247].